Ligand: abemaciclib
Type: synthetic organic, approved drug

Targets:
- cyclin dependent kinase 4 [CDK4] (inhibitor, inhibition; pIC50 8.7; human; PMID 24919854)
- cyclin dependent kinase 6 [CDK6] (inhibitor, inhibition; pIC50 8.0; human; PMID 24919854)